Metabolism of lipids (SBML model, repository systemsomicslab/MSLipidMapper) (part 5 of 6)

Organism: Plasmodium falciparum 3D7
Annotated as: Reactome R-PFA-556833, GO:0006629

This event has been computationally inferred from an event that has been demonstrated in another species.The inference is based on the homology mapping from PANTHER. Briefly, reactions for which all involved PhysicalEntities (in input, output and catalyst) have a mapped orthologue/paralogue (for complexes at least 75% of components must have a mapping) are inferred to the other species. High level events are also inferred for these events to allow for easier navigation.More details and caveats of the event inference in Reactome. For details on PANTHER see also: http://www.pantherdb.org/about.jsp

54. 2-MAG is transacylated to DAG by PNPLA2/3: 2 2-MAG [endoplasmic reticulum membrane] => Glycerol [cytosol] + DAG [endoplasmic reticulum membrane]
   catalyst: PNPLA2/3 [endoplasmic reticulum membrane]
   Reactome R-PFA-1482654, GO:0016411, EC 2.3.1
   This event has been computationally inferred from an event that has been demonstrated in another species.The inference is based on the homology mapping from PANTHER. Briefly, reactions for which all involved PhysicalEntities (in input, output and catalyst) have a mapped orthologue/paralogue (for complexes at least 75% of components must have a mapping) are inferred to the other species. High level events are also inferred for these events to allow for easier navigation.More details and caveats of the event inference in Reactome. For details on PANTHER see also: http://www.pantherdb.org/about.jsp
55. PI is phosphorylated to PI4P by PI4KB at the Golgi membrane: ATP [cytosol] + PI [Golgi membrane] => ADP [cytosol] + PI4P [Golgi membrane]
   catalyst: ARF1/3:GTP:PI4KB [Golgi membrane]
   Reactome R-PFA-1675883, GO:0004430, EC 2.7.1.67
   This event has been computationally inferred from an event that has been demonstrated in another species.The inference is based on the homology mapping from PANTHER. Briefly, reactions for which all involved PhysicalEntities (in input, output and catalyst) have a mapped orthologue/paralogue (for complexes at least 75% of components must have a mapping) are inferred to the other species. High level events are also inferred for these events to allow for easier navigation.More details and caveats of the event inference in Reactome. For details on PANTHER see also: http://www.pantherdb.org/about.jsp
56. DDHD1,2 hydrolyse PA: PA [plasma membrane] + H2O [cytosol] => LCFA(-) [plasma membrane] + 1-acyl LPA [plasma membrane]
   catalyst: DDHD1,2 [cytosol]
   Reactome R-PFA-6786650, GO:0004620, EC 3.1.1
   This event has been computationally inferred from an event that has been demonstrated in another species.The inference is based on the homology mapping from PANTHER. Briefly, reactions for which all involved PhysicalEntities (in input, output and catalyst) have a mapped orthologue/paralogue (for complexes at least 75% of components must have a mapping) are inferred to the other species. High level events are also inferred for these events to allow for easier navigation.More details and caveats of the event inference in Reactome. For details on PANTHER see also: http://www.pantherdb.org/about.jsp
57. ACBD6 binds LCFA-CoA: ACBD6 [cytosol] + LCFA-CoA [cytosol] => ACBD6:LCFA-CoA [cytosol]
   Reactome R-PFA-8848250, GO:0006637
   This event has been computationally inferred from an event that has been demonstrated in another species.The inference is based on the homology mapping from PANTHER. Briefly, reactions for which all involved PhysicalEntities (in input, output and catalyst) have a mapped orthologue/paralogue (for complexes at least 75% of components must have a mapping) are inferred to the other species. High level events are also inferred for these events to allow for easier navigation.More details and caveats of the event inference in Reactome. For details on PANTHER see also: http://www.pantherdb.org/about.jsp
58. Elongation of eicosapentaenoyl-CoA to docosapentaenoyl-CoA: 2 NADPH [endoplasmic reticulum lumen] + EPA-CoA [endoplasmic reticulum lumen] + Malonyl-CoA [endoplasmic reticulum lumen] => 2 NADP+ [endoplasmic reticulum lumen] + CoA-SH [endoplasmic reticulum lumen] + DPA-CoA [endoplasmic reticulum lumen] + CO2 [endoplasmic reticulum lumen] + H2O [endoplasmic reticulum lumen]
   catalyst: ELOVL5/ELOVL2 [endoplasmic reticulum membrane]
   Reactome R-PFA-2046100, GO:0009922, EC 2.3.1.199
   This event has been computationally inferred from an event that has been demonstrated in another species.The inference is based on the homology mapping from PANTHER. Briefly, reactions for which all involved PhysicalEntities (in input, output and catalyst) have a mapped orthologue/paralogue (for complexes at least 75% of components must have a mapping) are inferred to the other species. High level events are also inferred for these events to allow for easier navigation.More details and caveats of the event inference in Reactome. For details on PANTHER see also: http://www.pantherdb.org/about.jsp
59. ACSL1,3,5,6 ligate CoA to PALM to form PALM-CoA: ATP [cytosol] + CoA-SH [cytosol] + PALM [cytosol] => PALM-CoA [cytosol] + AMP [cytosol] + PPi [cytosol] + H2O [cytosol]
   catalyst: ACSL1,3,5,6 [endoplasmic reticulum membrane]
   Reactome R-PFA-201035, GO:0004467, EC 6.2.1.3
   This event has been computationally inferred from an event that has been demonstrated in another species.The inference is based on the homology mapping from PANTHER. Briefly, reactions for which all involved PhysicalEntities (in input, output and catalyst) have a mapped orthologue/paralogue (for complexes at least 75% of components must have a mapping) are inferred to the other species. High level events are also inferred for these events to allow for easier navigation.More details and caveats of the event inference in Reactome. For details on PANTHER see also: http://www.pantherdb.org/about.jsp
60. PI4KB binds to ARF1/3:GTP at the Golgi membrane: PI4KB [cytosol] + ARF1/3:GTP [Golgi membrane] => ARF1/3:GTP:PI4KB [Golgi membrane]
   catalyst: ARF1/3:GTP [Golgi membrane]
   Reactome R-PFA-1676152, GO:0098744
   This event has been computationally inferred from an event that has been demonstrated in another species.The inference is based on the homology mapping from PANTHER. Briefly, reactions for which all involved PhysicalEntities (in input, output and catalyst) have a mapped orthologue/paralogue (for complexes at least 75% of components must have a mapping) are inferred to the other species. High level events are also inferred for these events to allow for easier navigation.More details and caveats of the event inference in Reactome. For details on PANTHER see also: http://www.pantherdb.org/about.jsp
61. Prostaglandin E synthase isomerizes PGH2 to PGE2: PGH2 [cytosol] => PGE2 [cytosol]
   catalyst: PTGES3 [cytosol]
   Reactome R-PFA-265295, GO:0050220, EC 5.3.99.3
   This event has been computationally inferred from an event that has been demonstrated in another species.The inference is based on the homology mapping from PANTHER. Briefly, reactions for which all involved PhysicalEntities (in input, output and catalyst) have a mapped orthologue/paralogue (for complexes at least 75% of components must have a mapping) are inferred to the other species. High level events are also inferred for these events to allow for easier navigation.More details and caveats of the event inference in Reactome. For details on PANTHER see also: http://www.pantherdb.org/about.jsp
62. PI5P is phosphorylated to PI(4,5)P2 by PIP4K2 dimers at the plasma membrane: ATP [cytosol] + PI5P [plasma membrane] => ADP [cytosol] + PI(4,5)P2 [plasma membrane]
   catalyst: PIP4K2 dimers [cytosol]
   Reactome R-PFA-1675776, GO:0016309, EC 2.7.1.149
   This event has been computationally inferred from an event that has been demonstrated in another species.The inference is based on the homology mapping from PANTHER. Briefly, reactions for which all involved PhysicalEntities (in input, output and catalyst) have a mapped orthologue/paralogue (for complexes at least 75% of components must have a mapping) are inferred to the other species. High level events are also inferred for these events to allow for easier navigation.More details and caveats of the event inference in Reactome. For details on PANTHER see also: http://www.pantherdb.org/about.jsp
63. TAG is hydrolyzed to DAG by PNPLA2/3: TAG [endoplasmic reticulum membrane] + H2O [cytosol] => LCFA(-) [endoplasmic reticulum membrane] + DAG [endoplasmic reticulum membrane]
   catalyst: PNPLA2/3 [endoplasmic reticulum membrane]
   Reactome R-PFA-1482777, GO:0004806, EC 3.1.1.3
   This event has been computationally inferred from an event that has been demonstrated in another species.The inference is based on the homology mapping from PANTHER. Briefly, reactions for which all involved PhysicalEntities (in input, output and catalyst) have a mapped orthologue/paralogue (for complexes at least 75% of components must have a mapping) are inferred to the other species. High level events are also inferred for these events to allow for easier navigation.More details and caveats of the event inference in Reactome. For details on PANTHER see also: http://www.pantherdb.org/about.jsp
64. PI is phosphorylated to PI3P by PIK3C2A/3 at the Golgi membrane: ATP [cytosol] + PI [Golgi membrane] => ADP [cytosol] + PI3P [Golgi membrane]
   catalyst: PIK3C3:Mn2+:PIK3R4:Mn2+ [cytosol]
   Reactome R-PFA-1675961, GO:0016303, EC 2.7.1.137
   This event has been computationally inferred from an event that has been demonstrated in another species.The inference is based on the homology mapping from PANTHER. Briefly, reactions for which all involved PhysicalEntities (in input, output and catalyst) have a mapped orthologue/paralogue (for complexes at least 75% of components must have a mapping) are inferred to the other species. High level events are also inferred for these events to allow for easier navigation.More details and caveats of the event inference in Reactome. For details on PANTHER see also: http://www.pantherdb.org/about.jsp
65. PNPLA4 hydrolyzes retinyl palmitate: atR-PALM [cytosol] + H2O [cytosol] => H+ [cytosol] + atROL [cytosol] + PALM(-) [cytosol]
   catalyst: PNPLA4 [cytosol]
   Reactome R-PFA-8848355, GO:0050253, EC 3.1.1.21
   This event has been computationally inferred from an event that has been demonstrated in another species.The inference is based on the homology mapping from PANTHER. Briefly, reactions for which all involved PhysicalEntities (in input, output and catalyst) have a mapped orthologue/paralogue (for complexes at least 75% of components must have a mapping) are inferred to the other species. High level events are also inferred for these events to allow for easier navigation.More details and caveats of the event inference in Reactome. For details on PANTHER see also: http://www.pantherdb.org/about.jsp
66. PLA2G15 hydrolyses LPC to GPCho and LCFA(-): H2O [extracellular region] + lysoPC [extracellular region] => GPCho [extracellular region] + LCFA(-) [extracellular region]
   catalyst: PLA2G15 [extracellular region]
   Reactome R-PFA-8952251, GO:0004623, EC 3.1.1.4
   This event has been computationally inferred from an event that has been demonstrated in another species.The inference is based on the homology mapping from PANTHER. Briefly, reactions for which all involved PhysicalEntities (in input, output and catalyst) have a mapped orthologue/paralogue (for complexes at least 75% of components must have a mapping) are inferred to the other species. High level events are also inferred for these events to allow for easier navigation.More details and caveats of the event inference in Reactome. For details on PANTHER see also: http://www.pantherdb.org/about.jsp
67. Gly-3-P+FAD->DHAP+FADH2 (catalyzed by mitochondrial Gly-Phos dehydrogenase): FAD [mitochondrial matrix] + G3P [mitochondrial matrix] => FADH2 [mitochondrial matrix] + DHAP [mitochondrial matrix]
   catalyst: GPD2 [mitochondrial inner membrane]
   Reactome R-PFA-188467, GO:0006127, GO:0004368, EC 1.1.5.3
   This event has been computationally inferred from an event that has been demonstrated in another species.The inference is based on the homology mapping from PANTHER. Briefly, reactions for which all involved PhysicalEntities (in input, output and catalyst) have a mapped orthologue/paralogue (for complexes at least 75% of components must have a mapping) are inferred to the other species. High level events are also inferred for these events to allow for easier navigation.More details and caveats of the event inference in Reactome. For details on PANTHER see also: http://www.pantherdb.org/about.jsp
68. PITPNM1,2,3 exchange PI for PA: PA [plasma membrane] + PI [endoplasmic reticulum membrane] => PA [endoplasmic reticulum membrane] + PI [plasma membrane]
   catalyst: PITPNM1,2,3 [cytosol]
   Reactome R-PFA-8869241, GO:0008526
   This event has been computationally inferred from an event that has been demonstrated in another species.The inference is based on the homology mapping from PANTHER. Briefly, reactions for which all involved PhysicalEntities (in input, output and catalyst) have a mapped orthologue/paralogue (for complexes at least 75% of components must have a mapping) are inferred to the other species. High level events are also inferred for these events to allow for easier navigation.More details and caveats of the event inference in Reactome. For details on PANTHER see also: http://www.pantherdb.org/about.jsp
69. PI4P is phosphorylated to PI(4,5)P2 by PIP5K1A-C at the plasma membrane: ATP [cytosol] + PI4P [plasma membrane] => ADP [cytosol] + PI(4,5)P2 [plasma membrane]
   catalyst: PIP5K1A-C [cytosol]
   Reactome R-PFA-1676082, GO:0016308, EC 2.7.1.68
   This event has been computationally inferred from an event that has been demonstrated in another species.The inference is based on the homology mapping from PANTHER. Briefly, reactions for which all involved PhysicalEntities (in input, output and catalyst) have a mapped orthologue/paralogue (for complexes at least 75% of components must have a mapping) are inferred to the other species. High level events are also inferred for these events to allow for easier navigation.More details and caveats of the event inference in Reactome. For details on PANTHER see also: http://www.pantherdb.org/about.jsp
70. Ceramide synthases transfer acyl-CoA onto sphingoid: acyl-CoA [cytosol] + sphingoid base [cytoplasm] => CoA-SH [cytosol] + DHCE [endoplasmic reticulum membrane] + H+ [cytosol]
   catalyst: Ceramide synthases [endoplasmic reticulum membrane]
   Reactome R-PFA-428185, GO:0050291, EC 2.3.1.24
   This event has been computationally inferred from an event that has been demonstrated in another species.The inference is based on the homology mapping from PANTHER. Briefly, reactions for which all involved PhysicalEntities (in input, output and catalyst) have a mapped orthologue/paralogue (for complexes at least 75% of components must have a mapping) are inferred to the other species. High level events are also inferred for these events to allow for easier navigation.More details and caveats of the event inference in Reactome. For details on PANTHER see also: http://www.pantherdb.org/about.jsp
71. PI3P is phosphorylated to PI(3,4)P2 by PIP4K2/5K1 at the plasma membrane: ATP [cytosol] + PI3P [plasma membrane] => ADP [cytosol] + PI(3,4)P2 [plasma membrane]
   catalyst: PIP4K2/5K1 [cytosol]
   Reactome R-PFA-1676145, GO:0052811, EC 2.7.1
   This event has been computationally inferred from an event that has been demonstrated in another species.The inference is based on the homology mapping from PANTHER. Briefly, reactions for which all involved PhysicalEntities (in input, output and catalyst) have a mapped orthologue/paralogue (for complexes at least 75% of components must have a mapping) are inferred to the other species. High level events are also inferred for these events to allow for easier navigation.More details and caveats of the event inference in Reactome. For details on PANTHER see also: http://www.pantherdb.org/about.jsp
72. SGMS1 transfers phosphocholine onto ceramide: PC [Golgi membrane] + CERA [Golgi membrane] => SPHM [Golgi membrane] + DAG [Golgi membrane]
   catalyst: Homologues of SGMS1 [Golgi membrane]
   Reactome R-PFA-429798, GO:0033188, EC 2.7.8.27
   This event has been computationally inferred from an event that has been demonstrated in another species.The inference is based on the homology mapping from PANTHER. Briefly, reactions for which all involved PhysicalEntities (in input, output and catalyst) have a mapped orthologue/paralogue (for complexes at least 75% of components must have a mapping) are inferred to the other species. High level events are also inferred for these events to allow for easier navigation.More details and caveats of the event inference in Reactome. For details on PANTHER see also: http://www.pantherdb.org/about.jsp
73. PI(4,5)P2, PI(3,4)P2 and PI(3,4,5)P3 are dephosphorylated to PI5P, PI3P and PI(3,4)P by INPP5F at the endosome membrane: PI(4,5)P2, PI(3,4)P2, PI(3,4,5)P3 [early endosome membrane] + H2O [cytosol] => Pi [cytosol] + PI5P, PI3P, PI(3,5)P2 [early endosome membrane]
   catalyst: INPP5F [early endosome membrane]
   Reactome R-PFA-8849969, GO:0034596
   This event has been computationally inferred from an event that has been demonstrated in another species.The inference is based on the homology mapping from PANTHER. Briefly, reactions for which all involved PhysicalEntities (in input, output and catalyst) have a mapped orthologue/paralogue (for complexes at least 75% of components must have a mapping) are inferred to the other species. High level events are also inferred for these events to allow for easier navigation.More details and caveats of the event inference in Reactome. For details on PANTHER see also: http://www.pantherdb.org/about.jsp
74. DBI, ACBD7 bind MCFA-CoA and LCFA-CoA: DBI, (ACBD7) [endoplasmic reticulum lumen] + MCFA-CoA, LCFA-CoA [endoplasmic reticulum lumen] => DBI,ACBD7:MCFA-CoA,LCFA-CoA [endoplasmic reticulum lumen]
   Reactome R-PFA-8848246, GO:0006637
   This event has been computationally inferred from an event that has been demonstrated in another species.The inference is based on the homology mapping from PANTHER. Briefly, reactions for which all involved PhysicalEntities (in input, output and catalyst) have a mapped orthologue/paralogue (for complexes at least 75% of components must have a mapping) are inferred to the other species. High level events are also inferred for these events to allow for easier navigation.More details and caveats of the event inference in Reactome. For details on PANTHER see also: http://www.pantherdb.org/about.jsp
75. ETA is phosphorylated to PETA by CHK/ETNK: ATP [cytosol] + ETA [cytosol] => PETA [cytosol] + ADP [cytosol]
   catalyst: CHK/ETNK [cytosol]
   Reactome R-PFA-1483222, GO:0004305, EC 2.7.1.82
   This event has been computationally inferred from an event that has been demonstrated in another species.The inference is based on the homology mapping from PANTHER. Briefly, reactions for which all involved PhysicalEntities (in input, output and catalyst) have a mapped orthologue/paralogue (for complexes at least 75% of components must have a mapping) are inferred to the other species. High level events are also inferred for these events to allow for easier navigation.More details and caveats of the event inference in Reactome. For details on PANTHER see also: http://www.pantherdb.org/about.jsp
76. 12S-HpETE is reduced to 12S-HETE by GPX1/2/4: 12S-HpETE [cytosol] + 2 GSH [cytosol] => 12S-HETE [cytosol] + H2O [cytosol] + GSSG [cytosol]
   catalyst: L-selenocysteine-residue-GPX4(?-197) [cytosol]
   Reactome R-PFA-2161999, GO:0004602, EC 1.11.1.9
   This event has been computationally inferred from an event that has been demonstrated in another species.The inference is based on the homology mapping from PANTHER. Briefly, reactions for which all involved PhysicalEntities (in input, output and catalyst) have a mapped orthologue/paralogue (for complexes at least 75% of components must have a mapping) are inferred to the other species. High level events are also inferred for these events to allow for easier navigation.More details and caveats of the event inference in Reactome. For details on PANTHER see also: http://www.pantherdb.org/about.jsp
77. 2-acyl LPC is acylated to PC by LPCAT: acyl-CoA [cytosol] + 2-acyl LPC [endoplasmic reticulum membrane] => CoA-SH [cytosol] + PC [endoplasmic reticulum membrane]
   catalyst: LPCAT [endoplasmic reticulum membrane]
   Reactome R-PFA-1482533, GO:0047144, EC 2.3.1.52
   This event has been computationally inferred from an event that has been demonstrated in another species.The inference is based on the homology mapping from PANTHER. Briefly, reactions for which all involved PhysicalEntities (in input, output and catalyst) have a mapped orthologue/paralogue (for complexes at least 75% of components must have a mapping) are inferred to the other species. High level events are also inferred for these events to allow for easier navigation.More details and caveats of the event inference in Reactome. For details on PANTHER see also: http://www.pantherdb.org/about.jsp
78. Elongation of stearidonoyl-CoA to eicosatetraenoyl-CoA: SDA-CoA [endoplasmic reticulum lumen] + 2 NADPH [endoplasmic reticulum lumen] + Malonyl-CoA [endoplasmic reticulum lumen] => CoA-SH [endoplasmic reticulum lumen] + 2 NADP+ [endoplasmic reticulum lumen] + CO2 [endoplasmic reticulum lumen] + ETA-CoA [endoplasmic reticulum lumen] + H2O [endoplasmic reticulum lumen]
   catalyst: ELOVL1,2,3,5 [endoplasmic reticulum membrane]
   Reactome R-PFA-2046088, GO:0009922, EC 2.3.1.199
   This event has been computationally inferred from an event that has been demonstrated in another species.The inference is based on the homology mapping from PANTHER. Briefly, reactions for which all involved PhysicalEntities (in input, output and catalyst) have a mapped orthologue/paralogue (for complexes at least 75% of components must have a mapping) are inferred to the other species. High level events are also inferred for these events to allow for easier navigation.More details and caveats of the event inference in Reactome. For details on PANTHER see also: http://www.pantherdb.org/about.jsp
79. Elongation of gamma-lenolenoyl-CoA to dihomo-gamma-lenolenoyl-CoA: 2 NADPH [endoplasmic reticulum lumen] + Malonyl-CoA [endoplasmic reticulum lumen] + GLA-CoA [endoplasmic reticulum lumen] => CoA-SH [endoplasmic reticulum lumen] + 2 NADP+ [endoplasmic reticulum lumen] + CO2 [endoplasmic reticulum lumen] + DGL-CoA [endoplasmic reticulum lumen] + H2O [endoplasmic reticulum lumen]
   catalyst: ELOVL1,2,3,5 [endoplasmic reticulum membrane]
   Reactome R-PFA-2046094, GO:0009922, EC 2.3.1.199
   This event has been computationally inferred from an event that has been demonstrated in another species.The inference is based on the homology mapping from PANTHER. Briefly, reactions for which all involved PhysicalEntities (in input, output and catalyst) have a mapped orthologue/paralogue (for complexes at least 75% of components must have a mapping) are inferred to the other species. High level events are also inferred for these events to allow for easier navigation.More details and caveats of the event inference in Reactome. For details on PANTHER see also: http://www.pantherdb.org/about.jsp
80. PTPLs dehydrate VLC3HA-CoA to VLCTDA-CoA: VLC3HA-CoA [cytosol] => 2,3-TE-CoA [cytosol] + H2O [cytosol]
   catalyst: PTPLs [endoplasmic reticulum membrane]
   Reactome R-PFA-5676637, GO:0018812, EC 4.2.1.150, EC 4.2.1.74
   This event has been computationally inferred from an event that has been demonstrated in another species.The inference is based on the homology mapping from PANTHER. Briefly, reactions for which all involved PhysicalEntities (in input, output and catalyst) have a mapped orthologue/paralogue (for complexes at least 75% of components must have a mapping) are inferred to the other species. High level events are also inferred for these events to allow for easier navigation.More details and caveats of the event inference in Reactome. For details on PANTHER see also: http://www.pantherdb.org/about.jsp
81. 2 acetyl-CoA <=> acetoacetyl-CoA + CoA: 2 Ac-CoA [mitochondrial matrix] => CoA-SH [mitochondrial matrix] + ACA-CoA [mitochondrial matrix]
   catalyst: ACAT1 tetramer [mitochondrial matrix]
   Reactome R-PFA-73916, GO:0003985, EC 2.3.1.9
   This event has been computationally inferred from an event that has been demonstrated in another species.The inference is based on the homology mapping from PANTHER. Briefly, reactions for which all involved PhysicalEntities (in input, output and catalyst) have a mapped orthologue/paralogue (for complexes at least 75% of components must have a mapping) are inferred to the other species. High level events are also inferred for these events to allow for easier navigation.More details and caveats of the event inference in Reactome. For details on PANTHER see also: http://www.pantherdb.org/about.jsp
82. PI4P is dephosphorylated to PI by SACM1L at the ER membrane: PI4P [endoplasmic reticulum membrane] + H2O [cytosol] => PI [endoplasmic reticulum membrane] + Pi [cytosol]
   catalyst: SACM1L [endoplasmic reticulum membrane]
   Reactome R-PFA-1676124, GO:0034596
   This event has been computationally inferred from an event that has been demonstrated in another species.The inference is based on the homology mapping from PANTHER. Briefly, reactions for which all involved PhysicalEntities (in input, output and catalyst) have a mapped orthologue/paralogue (for complexes at least 75% of components must have a mapping) are inferred to the other species. High level events are also inferred for these events to allow for easier navigation.More details and caveats of the event inference in Reactome. For details on PANTHER see also: http://www.pantherdb.org/about.jsp
83. Btn-ACACB:2Mn2+ polymer carboxylates Ac-CoA to form Mal-CoA: ATP [cytosol] + HCO3- [cytosol] + Ac-CoA [cytosol] => ADP [cytosol] + H+ [cytosol] + Mal-CoA [cytosol] + Pi [cytosol]
   catalyst: Btn-ACACB:2Mn2+ polymer [mitochondrial outer membrane]
   stimulator: CIT [cytosol]
   Reactome R-PFA-8876889, GO:0055089, GO:0003989, EC 6.4.1.2
   This event has been computationally inferred from an event that has been demonstrated in another species.The inference is based on the homology mapping from PANTHER. Briefly, reactions for which all involved PhysicalEntities (in input, output and catalyst) have a mapped orthologue/paralogue (for complexes at least 75% of components must have a mapping) are inferred to the other species. High level events are also inferred for these events to allow for easier navigation.More details and caveats of the event inference in Reactome. For details on PANTHER see also: http://www.pantherdb.org/about.jsp